ADCY4 (adenylate cyclase 4)
Signalling relations curated in SPIKE. Organism: Homo sapiens.

Member of: ADCY (family); Adenylate cyclase [plasma membrane] (family)